Glucosinolate Activation (MetaCyc pathway class)

ModelSEED biochemistry holds 46 reactions in this class.

Broader classes: Nitrogen Containing Glucoside Degradation; Activation; Nitrogen Containing Secondary Compound Degradation; Activation/Inactivation/Interconversion; Secondary Metabolite Degradation; Degradation/Utilization/Assimilation

Pathways whose reactions all fall in this class (5):
- aromatic  glucosinolate activation (5 reactions)
- glucosinolate activation (8 reactions)
- indole glucosinolate activation (herbivore attack) (19 reactions)
- indole glucosinolate activation (intact plant cell) (17 reactions)
- indole-3-acetate biosynthesis V (bacteria and fungi) (1 reactions)